Pathway: (R)-pantothenate biosynthesis
Organism: Cupriavidus metallidurans (strain ATCC 43123 / DSM 2839 / NBRC 102507 / CH34) (Ralstonia metallidurans)

Class: Cofactor biosynthesis

Sub-pathway: (R)-pantoate from 3-methyl-2-oxobutanoate
Step 1 of 2: 3-methyl-2-oxobutanoate hydroxymethyltransferase, gene panB (Rmet_2917), UniProt Q1LJ86, EC 2.1.2.11
  (6R)-5,10-methylene-5,6,7,8-tetrahydrofolate + 3-methyl-2-oxobutanoate + H2O = 2-dehydropantoate + (6S)-5,6,7,8-tetrahydrofolate [RHEA:11824]
  Cofactors: Mg(2+)
  Location: Cytoplasm
  Evidence for the pathway: by sequence model

Sub-pathway: (R)-pantothenate from (R)-pantoate and beta-alanine
Step 1 of 1: Pantothenate synthetase, gene panC (Rmet_2774), UniProt Q1LJM9, EC 6.3.2.1
  (R)-pantoate + beta-alanine + ATP = (R)-pantothenate + AMP + diphosphate + H(+) [RHEA:10912]
  Location: Cytoplasm
  Evidence for the pathway: by sequence model
